menthol biosynthesis (MetaCyc pathway; reactions matched in BKMS-react)

1. geranyl diphosphate = (S)-limonene + diphosphate
   enzyme: 7-epi-sesquithujene synthase (EC 4.2.3.101); sesquithujene synthase (EC 4.2.3.102); 2-methylisoborneol synthase (EC 4.2.3.118); myrcene synthase (EC 4.2.3.15) [Arabidopsis thaliana TPS24, TPS10]; (4S)-limonene synthase (EC 4.2.3.16); no enzyme assigned
   note: (-)-(4S)-limonene synthase; natural substrates
   ids: KEGG R02013; MetaCyc 4.2.3.16-RXN; SABIO-RK 15979,2050; BRENDA BR22831,BS398891
2. (-)-menthol + NADP+ = (-)-menthone + NADPH + H+
   enzyme: no enzyme assigned; (-)-menthol dehydrogenase (EC 1.1.1.207)
   note: natural substrates
   ids: KEGG R02177; MetaCyc --MENTHOL-DEHYDROGENASE-RXN; SABIO-RK 2150; BRENDA BR33668
3. (+)-neomenthol + NADP+ = (-)-menthone + NADPH + H+
   enzyme: no enzyme assigned; (+)-neomenthol dehydrogenase (EC 1.1.1.208) [Arabidopsis thaliana SDR1]
   note: natural substrates
   ids: KEGG R02548; MetaCyc +-NEOMENTHOL-DEHYDROGENASE-RXN; SABIO-RK 2463; BRENDA BR33669
4. (+)-isomenthone + NADP+ = (+)-pulegone + NADPH + H+
   enzyme: (+)-pulegone reductase (EC 1.3.1.81)
   note: natural substrates
   ids: KEGG R06420; MetaCyc RXN-5164; BRENDA BR48923
5. (+)-isomenthone + NADPH = (+)-isomenthol + NADP+
   enzyme: no enzyme assigned; (+)-neomenthol dehydrogenase (EC 1.1.1.208) [Arabidopsis thaliana SDR1]
   note: natural substrates
   ids: MetaCyc RXN-5165; BRENDA BS382990
6. (+)-isomenthone + NADPH = (+)-neoisomenthol + NADP+
   enzyme: no enzyme assigned; (-)-menthol dehydrogenase (EC 1.1.1.207)
   note: natural substrates
   ids: MetaCyc RXN-5166; BRENDA BS382991
7. (+)-cis-isopulegone + NADP+ = (-)-isopiperitenone + NADPH + H+
   enzyme: (-)-isopiperitenone reductase (EC 1.3.1.82)
   note: natural substrates
   ids: KEGG R06417; MetaCyc RXN-5161; BRENDA BR48928
8. (+)-cis-isopulegone = (+)-pulegone
   enzyme:  (EC 5.3.3); steroid DELTA-isomerase (EC 5.3.3.1) [Homo sapiens HSD3B1, HSD3B2; Mus musculus Hsd3b1, Hsd3b2, Hsd3b3, Hsd3b6]; no enzyme assigned
   note: unclear reaction; natural substrates
   ids: KEGG R06418; MetaCyc RXN-5162; BRENDA BS461730
9. (4S)-limonene + reduced [NADPH-hemoprotein reductase] + dioxygen = (-)-trans-isopiperitenol + oxidized [NADPH-hemoprotein reductase] + H2O
   enzyme: (S)-limonene 3-monooxygenase (EC 1.14.14.99)
   note: natural substrates, generic, protein
   ids: MetaCyc --LIMONENE-3-MONOOXYGENASE-RXN
10. (+)-pulegone + reduced [NADPH-hemoprotein reductase] + dioxygen = (+)-menthofuran + oxidized [NADPH-hemoprotein reductase] + H2O
   enzyme: (+)-menthofuran synthase (EC 1.14.14.143)
   note: natural substrates, generic, protein
   ids: MetaCyc 1.14.13.104-RXN
11. (-)-menthone + NADP+ = (+)-pulegone + NADPH + H+
   enzyme: (+)-pulegone reductase (EC 1.3.1.81)
   note: NADH cannot replace NADPH as reductant. The Delta(8,9)-double bond of (+)-cis-isopulegone and the Delta(1,2)-double bond of (+-)-piperitone are not substrates. The enzyme from peppermint (Mentha x piperita) converts (+)-pulegone into both (-)-menthone and (+)-isomenthone at a ratio of 70:30 for native enzyme but it does not catalyze the reverse reaction.; natural substrates
   ids: KEGG R06419; MetaCyc RXN-5163; BRENDA BR48922
12. (-)-trans-isopiperitenol + NAD+ = (-)-isopiperitenone + NADH + H+
   enzyme: isopiperitenol dehydrogenase (EC 1.1.1.223)
   note: natural substrates
   ids: KEGG R03261; MetaCyc ISOPIPERITENOL-DEHYDROGENASE-RXN; BRENDA BR29264
Gene names in square brackets are Swiss-Prot proteins with that EC number.